Glycerophospholipid metabolism in Streptococcus pyogenes serotype M28 (strain MGAS6180)

Class: Membrane lipid metabolism

Member: Glycerol-3-phosphate dehydrogenase [NAD(P)+], gene gpsA (M28_Spy0188), UniProt Q48VF4, EC 1.1.1.94
  dihydroxyacetone phosphate + NADH + H(+) => sn-glycerol 3-phosphate + NAD(+) [RHEA:11092]
  dihydroxyacetone phosphate + NADPH + H(+) => sn-glycerol 3-phosphate + NADP(+) [RHEA:11096]
  Location: Cytoplasm
  Function: Catalyzes the reduction of the glycolytic intermediate dihydroxyacetone phosphate (DHAP) to sn-glycerol 3-phosphate (G3P), the key precursor for phospholipid synthesis.
  Evidence for the pathway: by sequence model
